Complex: AR-HDAC1-MDM2 complex
Species: Homo sapiens
Database: CORUM
Description: After androgen stimulation, MDM2 complexes with the androgen receptor (AR) and HDAC1 at active AR target gene promoters and attenuates AR activity. Both the AR and HDAC1 are ubiquitinated in response to androgen. HDAC1 and MDM2 cooperate to reduce AR-mediated transcription, and this functional interaction is attenuated by the HAT activity of the AR coactivator KAT5 (TIP60; PMID: 17940184).
Functions: nucleus; response to testosterone; negative regulation of DNA-templated transcription; cellular response to steroid hormone stimulus
Drugs: Using ChIP experiments in LNCaP cells and luciferase gene reporter assays in COD-7 cells, it was shown that (the non-FDA approved drug) Metribolone (R1881) increases the formation and inhibits the transcription activity of the AR-MDM2-HDAC1 complex, respectively (PMID: 15640443).
Cell line: LNCaP cells
Purification: coimmunoprecipitation; chromatin immunoprecipitation assay
Reference: PMID 15640443

Subunits (3):
- AR (androgen receptor): Androgen receptor
- HDAC1 (histone deacetylase 1): Histone deacetylase 1
- MDM2 (MDM2 proto-oncogene): E3 ubiquitin-protein ligase Mdm2
